Ortholog: RNA polymerase II subunit A C-terminal domain phosphatase SSU72
KEGG ortholog K15544
Symbol: SSU72
EC: 3.1.3.16

[Pathways]
- mRNA surveillance pathway (map03015)

[Functional classification]
- KEGG Orthology (KO) > Brite Hierarchies > Protein families: genetic information processing > Transcription machinery
- KEGG Orthology (KO) > Brite Hierarchies > Protein families: genetic information processing > Messenger RNA biogenesis
- Enzymes > 3. Hydrolases > 3.1  Acting on ester bonds > 3.1.3  Phosphoric-monoester hydrolases > 3.1.3.16  protein-serine/threonine phosphatase
- Transcription machinery > Eukaryotic type > RNA polymerase II system > Other transcription-related factors > Transcription termination factor
- Messenger RNA biogenesis > Eukaryotic type > mRNA processing factors > 3' end processing > Cleavage and polyadenylation specificity factor (CPSF) complex

[Genes in model organisms]
- Homo sapiens (human): SSU72L6, SSU72L3, SSU72L5, SSU72, SSU72L2, SSU72L1, SSU72L4
- Mus musculus (house mouse): Ssu72
- Drosophila melanogaster (fruit fly): Ssu72
- Caenorhabditis elegans (nematode): ssup-72
- Saccharomyces cerevisiae (budding yeast): SSU72
- Arabidopsis thaliana (thale cress): AT1G73820
- Rattus norvegicus (rat): Ssu72
- Danio rerio (zebrafish): ssu72
- Schizosaccharomyces pombe (fission yeast): ssu72
- Oryza sativa japonica (Japanese rice): 4351607

[Cross-references]
- GO: 0004721

[References]
- St-Pierre B et al. Conserved and specific functions of mammalian ssu72. Nucleic Acids Res 33:464-77 (2005) doi:10.1093/nar/gki171
- Pappas DL Jr and Hampsey M. Functional interaction between Ssu72 and the Rpb2 subunit of RNA polymerase II in Saccharomyces cerevisiae. Mol Cell Biol 20:8343-51 (2000) doi:10.1128/MCB.20.22.8343-8351.2000
